EC 2.7.1.21: thymidine kinase (BRENDA) (part 8 of 8)
Reaction: ATP + thymidine = ADP + dTMP

Protein in Solanum lycopersicum: Q71F77 (the thymidine kinases from Gram-positive bacteria are more closely related to the eukaryotic thymidine kinase 1 enzymes than are thymidine kinases from Gram-negative bacteria) [Sandrini 2006]; Q71F77 [Mutahir 2011]
Substrates and products in Solanum lycopersicum: ATP + azidothymidine -> ? [Mutahir 2011]; ATP + azidothymidine monophosphate -> ? [Mutahir 2011]; ATP + thymidine -> ADP + dTMP [Mutahir 2011]
Subunits in Solanum lycopersicum: homodimer (2 * 25600, calculated from amino acid sequence) [Mutahir 2011]
Molecular weight in Solanum lycopersicum: 25600 Da (2 * 25600, calculated from amino acid sequence) [Mutahir 2011]; 38000 Da (thymidine kinase 1 without ATP, gel filtration) [Mutahir 2011]; 59000 Da (thymidine kinase 1 with ATP, gel filtration) [Mutahir 2011]
Cloning in Solanum lycopersicum: expressed in Escherichia coli KY895 cells [Mutahir 2011]
Application in Solanum lycopersicum: medicine (the thymidine kinase 1 gene from tomato in combination with azidothymidine is a powerful suicide gene for anticancer gene therapy) [Mutahir 2011]
Names used in Solanum lycopersicum: TK1 [Sandrini 2006, Mutahir 2011]; thymidine kinase 1 [Mutahir 2011]

Protein in Canid alphaherpesvirus 1: studied in [Solaroli 2006]
Substrates and products in Canid alphaherpesvirus 1: ATP + (E)-5-(2-bromovinyl)-2'-deoxyuridine -> ADP + (E)-5-(2-bromovinyl)-2'-deoxyuridine 5'-phosphate (about 115% of the activity with 2'-deoxythymidine) [Solaroli 2006]; ATP + 1-beta-D-arabinofuranosylthymine -> ADP + 1-beta-D-arabinofuranosylthymine 5'-phosphate (as active as with 2'-deoxythymidine) [Solaroli 2006]; ATP + 2'-deoxythymidine -> ADP + 2'-deoxythymidine 5'-phosphate [Solaroli 2006]; ATP + 3'-azido-2',3'-dideoxythymidine -> ADP + 3'-azido-2',3'-dideoxythymidine 5'-phosphate (about 5% of the activity with 2'-deoxythymidine) [Solaroli 2006]
KM in Canid alphaherpesvirus 1: 0.016 mM for 2'-deoxythymidine (37°C, pH 7.6) [Solaroli 2006]; 0.05 mM for 3'-azido-3'-deoxythymidine (37°C, pH 7.6) [Solaroli 2006]
kcat in Canid alphaherpesvirus 1: for 2'-deoxythymidine (37°C, pH 7.6) [Solaroli 2006]; 0.53 s-1 for 3'-azido-3'-deoxythymidine (37°C, pH 7.6) [Solaroli 2006]; 6.47 s-1 for 2'-deoxythymidine (37°C, pH 7.6) [Solaroli 2006]
Cloning in Canid alphaherpesvirus 1: expression in Escherichia coli as poly-histidine fusion protein in the pET-16b vector [Solaroli 2006]
Names used in Canid alphaherpesvirus 1: CHV-TK [Solaroli 2006]

Protein in Bacillus cereus: the thymidine kinases from Gram-positive bacteria are more closely related to the eukaryotic thymidine kinase 1 enzymes than are thymidine kinases from Gram-negative bacteria [Sandrini 2006]; tdk (Q0H0H6) [Mutahir 2013]
Substrates and products in Bacillus cereus: ATP + thymidine -> ADP + dTMP [Mutahir 2013]
KM in Bacillus cereus: 0.0006 mM for thymidine (in the presence of 2.5 mM ATP, in 50 mM Tris/HCl (pH 8.0), 2.5 mM MgCl2, 10 mM dithiothreitol, 0.5 mM CHAPS, 3 mg/ml bovine serum albumin, temperature not specified in the publication) [Mutahir 2013]; 0.0007 mM for thymidine (in the absence of ATP, in 50 mM Tris/HCl (pH 8.0), 2.5 mM MgCl2, 10 mM dithiothreitol, 0.5 mM CHAPS, 3 mg/ml bovine serum albumin, temperature not specified in the publication) [Mutahir 2013]
Subunits in Bacillus cereus: homodimer (2 * 21700, calculated from amino acid sequence) [Mutahir 2013]
Molecular weight in Bacillus cereus: 21700 Da (2 * 21700, calculated from amino acid sequence) [Mutahir 2013]; 43000 Da (gel filtration) [Mutahir 2013]
Cloning in Bacillus cereus: expressed in Escherichia coli BL21(DE3) cells [Mutahir 2013]
Names used in Bacillus cereus: thymidine kinase 1 [Mutahir 2013]; TK1 [Mutahir 2013]

Protein in Xenopus tropicalis: tk1 (Q5I0A2) [Mutahir 2013]
Substrates and products in Xenopus tropicalis: ATP + thymidine -> ADP + dTMP [Mutahir 2013]
KM in Xenopus tropicalis: 0.0016 mM for thymidine (in the presence of 2.5 mM ATP, in 50 mM Tris/HCl (pH 8.0), 2.5 mM MgCl2, 10 mM dithiothreitol, 0.5 mM CHAPS, 3 mg/ml bovine serum albumin, temperature not specified in the publication) [Mutahir 2013]; 0.017 mM for thymidine (in the absence of ATP, in 50 mM Tris/HCl (pH 8.0), 2.5 mM MgCl2, 10 mM dithiothreitol, 0.5 mM CHAPS, 3 mg/ml bovine serum albumin, temperature not specified in the publication) [Mutahir 2013]
Subunits in Xenopus tropicalis: homotetramer (4 * 26300, calculated from amino acid sequence) [Mutahir 2013]
Molecular weight in Xenopus tropicalis: 26300 Da (4 * 26300, calculated from amino acid sequence) [Mutahir 2013]; 64000 Da (for enzyme pre-incubated without ATP, two different peaks at 98000 and 64000 Da are obtained during gel filtration) [Mutahir 2013]; 98000 Da (for enzyme pre-incubated without ATP, two different peaks at 98000 and 64000 Da are obtained during gel filtration) [Mutahir 2013]
Cloning in Xenopus tropicalis: expressed in Escherichia coli BL21(DE3) cells [Mutahir 2013]
Names used in Xenopus tropicalis: thymidine kinase 1 [Mutahir 2013]; TK1 [Mutahir 2013]

Protein in Mycoplasma pneumoniae: tdk (P75070) [Birringer 2005]
Reaction and mechanism in Mycoplasma pneumoniae: ATP + thymidine = ADP + dTMP (active site structure) [Birringer 2005]
Natural substrates and products in Mycoplasma pneumoniae: ATP + 2'-deoxythymidine -> ADP + 2'-deoxythymidine 5'-phosphate [Birringer 2005]
Cofactors in Mycoplasma pneumoniae: ATP [Birringer 2005]
Metals and ions in Mycoplasma pneumoniae: Mg2+ [Birringer 2005]; Zn2+ (enzyme contains a zinc finger binding motif) [Birringer 2005]
Inhibitors (-) in Mycoplasma pneumoniae: dTTP (binds to the active site) [Birringer 2005]
Localisation in Mycoplasma pneumoniae: cytosol [Birringer 2005]
Names used in Mycoplasma pneumoniae: TK1 [Birringer 2005]; type II thymidine kinase 1 [Birringer 2005]

Protein in Felid alphaherpesvirus 1: studied in [Solaroli 2006, Hussein 2008]
Substrates and products in Felid alphaherpesvirus 1: ATP + 2'-deoxythymidine -> ADP + 2'-deoxythymidine 5'-phosphate [Solaroli 2006]; ATP + 3'-azido-3'-deoxythymidine -> ADP + 3'-azido-3'-deoxythymidine 5'-phosphate [Solaroli 2006]
Inhibitors (-) in Felid alphaherpesvirus 1: penciclovir (three PCV-resistant FHV-1 variants selected in vitro carry mutations in the TK gene. Penciclovir is a potent selective inhibitor of Feline herpesvirus-1. The virus-encoded thymidine kinase is an important determinant of the virus susceptibility to nucleoside analogues) [Hussein 2008]
KM in Felid alphaherpesvirus 1: 0.015 mM for 3'-azido-3'-deoxythymidine (37°C, pH 7.6) [Solaroli 2006]; 0.041 mM for 2'-deoxythymidine (37°C, pH 7.6) [Solaroli 2006]
kcat in Felid alphaherpesvirus 1: 0.97 s-1 for 3'-azido-3'-deoxythymidine (37°C, pH 7.6) [Solaroli 2006]; 23 s-1 for 2'-deoxythymidine (37°C, pH 7.6) [Solaroli 2006]
Cloning in Felid alphaherpesvirus 1: expression in Escherichia coli as poly-histidine fusion protein in the pET-16b vector [Solaroli 2006]
Names used in Felid alphaherpesvirus 1: FHV-TK [Solaroli 2006]

Protein in Anolis carolinensis: TK1 (C3VAL3) [Mutahir 2013]
Substrates and products in Anolis carolinensis: ATP + thymidine -> ADP + dTMP [Mutahir 2013]
KM in Anolis carolinensis: 0.002 mM for thymidine (in the absence of ATP, in 50 mM Tris/HCl (pH 8.0), 2.5 mM MgCl2, 10 mM dithiothreitol, 0.5 mM CHAPS, 3 mg/ml bovine serum albumin, temperature not specified in the publication) [Mutahir 2013]; 0.0025 mM for thymidine (in the presence of 2.5 mM ATP, in 50 mM Tris/HCl (pH 8.0), 2.5 mM MgCl2, 10 mM dithiothreitol, 0.5 mM CHAPS, 3 mg/ml bovine serum albumin, temperature not specified in the publication) [Mutahir 2013]
Subunits in Anolis carolinensis: homotetramer (4 * 25600, calculated from amino acid sequence) [Mutahir 2013]
Molecular weight in Anolis carolinensis: 25600 Da (4 * 25600, calculated from amino acid sequence) [Mutahir 2013]; 57000 Da (gel filtration) [Mutahir 2013]
Cloning in Anolis carolinensis: expressed in Escherichia coli BL21(DE3) cells [Mutahir 2013]
Names used in Anolis carolinensis: thymidine kinase 1 [Mutahir 2013]; TK1 [Mutahir 2013]

Protein in Danio rerio: tk1 (Q803Y1) [Mutahir 2013]
Substrates and products in Danio rerio: ATP + thymidine -> ADP + dTMP [Mutahir 2013]
KM in Danio rerio: 0.0006 mM for thymidine (in the absence of ATP, in 50 mM Tris/HCl (pH 8.0), 2.5 mM MgCl2, 10 mM dithiothreitol, 0.5 mM CHAPS, 3 mg/ml bovine serum albumin, temperature not specified in the publication) [Mutahir 2013]; 0.0014 mM for thymidine (in the presence of 2.5 mM ATP, in 50 mM Tris/HCl (pH 8.0), 2.5 mM MgCl2, 10 mM dithiothreitol, 0.5 mM CHAPS, 3 mg/ml bovine serum albumin, temperature not specified in the publication) [Mutahir 2013]
Subunits in Danio rerio: homotetramer (4 * 25600, calculated from amino acid sequence) [Mutahir 2013]
Molecular weight in Danio rerio: 25600 Da (4 * 25600, calculated from amino acid sequence) [Mutahir 2013]; 82000 Da (gel filtration) [Mutahir 2013]
Cloning in Danio rerio: expressed in Escherichia coli BL21(DE3) cells [Mutahir 2013]
Names used in Danio rerio: thymidine kinase 1 [Mutahir 2013]; TK1 [Mutahir 2013]

Protein in Trypanosoma brucei rhodesiense: blood stream and epimastigote form [Chello 1972]
Substrates and products in Trypanosoma brucei rhodesiense: comparison rat liver, Trypanosoma brucei [Chello 1972]
Metals and ions in Trypanosoma brucei rhodesiense: Ca2+ (not) [Chello 1972]; Co2+ (can partially substitute for Mg2+) [Chello 1972]; Mg2+ [Chello 1972]; inactive with Ba2+ and Ca2+ [Chello 1972]
Inhibitors (-) in Trypanosoma brucei rhodesiense: dTTP [Chello 1972]; suramin [Chello 1972]
Source tissue in Trypanosoma brucei rhodesiense: epimastigote [Chello 1972]

Protein in Tetrahymena thermophila: studied in [Kinyanjui 1991]
Subunits in Tetrahymena thermophila: dimer (2 * 30000, SDS-PAGE) [Kinyanjui 1991]
Molecular weight in Tetrahymena thermophila: 30000 Da (2 * 30000, SDS-PAGE) [Kinyanjui 1991]; 59000 Da (non-denaturing gel electrophoresis, two enzyme forms of MW 59000 and 80000) [Kinyanjui 1991]; 80000 Da (non-denaturing gel electrophoresis, two enzyme forms of MW 59000 and 80000) [Kinyanjui 1991]
Purification in Tetrahymena thermophila: 2 forms [Kinyanjui 1991]

Protein in Trypanosoma brucei TC221: studied in [Ranjbarian 2012]
Substrates and products in Trypanosoma brucei TC221: ATP + deoxyadenosine -> ADP + dAMP [Ranjbarian 2012]; ATP + deoxycytidine -> ADP + dCMP [Ranjbarian 2012]; ATP + deoxyguanosine -> ADP + dGMP (about 20% activity compared to thymidine) [Ranjbarian 2012]; ATP + deoxyinosine -> ADP + dIMP (about 30% activity compared to thymidine) [Ranjbarian 2012]; domain 1 of thymidine kinase is catalytically inactive but improves substrate binding by domain 2. The enzyme shows the following order of catalytic efficiencies: thymidine > deoxyuridine >> deoxyinosine > deoxyguanosine. The enzyme shows no activity with deoxyadenosine and deoxycytidine [Ranjbarian 2012]

Protein in Human alphaherpesvirus 1 L2: studied in [Stepanenko 2011]
Substrates and products in Human alphaherpesvirus 1 L2: ATP + (E)-5-(2-bromovinyl)-2'-deoxyuridine -> ADP + (E)-5-(2-bromovinyl)-2'-deoxyuridine 5'-phosphate [Stepanenko 2011]; ATP + 2',3'-dideoxycytidine -> ADP + 2',3'-dideoxycytidine 5'-phosphate [Stepanenko 2011]; ATP + 2',3'-dideoxydehydrothymidine -> ADP + 2',3'-dideoxydehydrothymidine 5'-phosphate [Stepanenko 2011]; ATP + beta-L-2',3'-dideoxy-3'-thiacytidine -> ADP + beta-L-2',3'-dideoxy-3'-thiacytidine 5'-phosphate [Stepanenko 2011]; ATP + thymidine -> ADP + dTMP [Stepanenko 2011]

Protein in Thermotoga maritima DSM 3109: tdk (Q9WYN2) [Lutz 2007]
Substrates and products in Thermotoga maritima DSM 3109: ATP + 2',3'-dideoxythymidine -> ADP + 2',3'-dideoxythymidine 5'-phosphate [Lutz 2007]; ATP + 2'-deoxyuridine -> ADP + 2'-deoxyuridine 5'-phosphate [Lutz 2007]; ATP + 5-fluoro-2'-deoxyuridine -> ADP + 5-fluoro-2'-deoxyuridine 5'-phosphate [Lutz 2007]; ATP + thymidine -> ADP + dTMP [Lutz 2007]; no activity with uridine, L-thymidine or 2',3'-dideoxyuridine [Lutz 2007]

Protein in Equid alphaherpesvirus 4: studied in [Azab 2010]
Natural substrates and products in Equid alphaherpesvirus 4: ATP + thymidine -> ADP + thymidine 5'-phosphate [Azab 2010]
Cofactors in Equid alphaherpesvirus 4: ATP [Azab 2010]
Function in Equid alphaherpesvirus 4: malfunction (the thymidine kinase-deletion mutant WA79DELTATK shows more than 20fold increase in sensitivity towards acyclovir and is insensitive to ganciclovir) [Azab 2010]; physiological function (the virus-encoded thymidine kinase is an important determinant of the virus susceptibility to nucleoside analogues) [Azab 2010]

Protein in Anas sp.: duck [Kit 1975]
Localisation in Anas sp.: cytosol [Kit 1975]; mitochondrion [Kit 1975]; nucleus [Kit 1975]

Protein in unidentified entomopoxvirus: of Amsacta moorei [Gruidl 1992]
Subunits in unidentified entomopoxvirus: x * 21200, calculated from sequence of cDNA [Gruidl 1992]
Molecular weight in unidentified entomopoxvirus: 21200 Da (x * 21200, calculated from sequence of cDNA) [Gruidl 1992]

Protein in Hymenolepis diminuta: studied in [Insler 1991]
Natural substrates and products in Hymenolepis diminuta: ATP + thymidine -> ? [Insler 1991]
KM in Hymenolepis diminuta: 0.0039 mM for thymidine [Insler 1991]

Protein in Murine gammaherpesvirus-68: Q83342 [Pepper 1996]
Substrates and products in Murine gammaherpesvirus-68: ATP + thymidine -> ADP + dTMP [Pepper 1996]
Molecular weight in Murine gammaherpesvirus-68: 68440 Da (calculated form amino acid sequence) [Pepper 1996]

Protein in Ferroplasma acidarmanus: Fer1 [Clausen 2006]
Names used in Ferroplasma acidarmanus: thymidine kinase I [Clausen 2006]; TK1 [Clausen 2006]

Protein in Halobacterium sp.: NRC-1 [Clausen 2006]
Names used in Halobacterium sp.: thymidine kinase I [Clausen 2006]; TK1 [Clausen 2006]

Protein in Pyrobaculum aerophilum: studied in [Clausen 2006]
Names used in Pyrobaculum aerophilum: thymidine kinase I [Clausen 2006]; TK1 [Clausen 2006]

Protein in Thermococcus kodakarensis: KOD1 [Clausen 2006]
Names used in Thermococcus kodakarensis: thymidine kinase I [Clausen 2006]; TK1 [Clausen 2006]

Protein in Thermoplasma acidophilum: DSM 1728 [Clausen 2006]
Names used in Thermoplasma acidophilum: thymidine kinase I [Clausen 2006]; TK1 [Clausen 2006]

Protein in Betapolyomavirus macacae / Cytomegalovirus: studied in [Kit 1985]
Localisation in Betapolyomavirus macacae / Cytomegalovirus: cytoplasm [Kit 1985]

Protein in cowpox virus: studied in [Prichard 2006]
Substrates and products in cowpox virus: the type II thymidine kinase ecoded by cowpox virus exhibits a more limited substrate specificity than the type I thymidine kinase encoded by HSV-1 [Prichard 2006]

Protein in Mycobacterium tuberculosis: studied in [van Calenbergh 2008]
Inhibitors (-) in Mycobacterium tuberculosis: structure-aided design of a series of substituted 3'- or 5'-thiourea derivatives of beta- and alpha-thymidine, respectively, as thymidine monophosphate kinase inhibitors [van Calenbergh 2008]

Protein in Equid alphaherpesvirus 4 TH20p: studied in [Azab 2010]
Natural substrates and products in Equid alphaherpesvirus 4 TH20p: ATP + thymidine -> ADP + thymidine 5'-phosphate [Azab 2010]

Protein in Canis lupus familiaris: E2QXP4 [Jagarlamudi 2014]
Application in Canis lupus familiaris: medicine (serum TK1 protein and activity levels are significantly higher in canine mammary tumor than in healthy dogs. Major differences are found in the molecular forms of TK1 in acute lymphocytic leukemia, healthy, and in canine mammary tumor dogs, with a large fraction of inactive TK1 protein in in canine mammary tumor dogs. The serum TK1 protein assay can differentiate benign tumors (early stage tumors) from healthy more efficiently than the serum TK1 activity assay) [Jagarlamudi 2014]

Protein in Bacillus subtilis / Clostridium perfringens / Listeria monocytogenes / Xanthomonas campestris: the thymidine kinases from Gram-positive bacteria are more closely related to the eukaryotic thymidine kinase 1 enzymes than are thymidine kinases from Gram-negative bacteria [Sandrini 2006]

Protein in Clostridium acetobutylicum: tdk (Q97F65) (the thymidine kinases from Gram-positive bacteria are more closely related to the eukaryotic thymidine kinase 1 enzymes than are thymidine kinases from Gram-negative bacteria) [Sandrini 2006]

Protein in Deinococcus radiodurans: tdk (Q9RSY5) (the thymidine kinases from Gram-positive bacteria are more closely related to the eukaryotic thymidine kinase 1 enzymes than are thymidine kinases from Gram-negative bacteria) [Sandrini 2006]

Protein in Salmonella enterica subsp. enterica serovar Typhi: tdk (Q8XFQ8) (the thymidine kinases from Gram-positive bacteria are more closely related to the eukaryotic thymidine kinase 1 enzymes than are thymidine kinases from Gram-negative bacteria) [Sandrini 2006]

Protein in Staphylococcus aureus: studied in [Sandrini 2006]

Protein in Streptomyces coelicolor: tdk (O50519) (the thymidine kinases from Gram-positive bacteria are more closely related to the eukaryotic thymidine kinase 1 enzymes than are thymidine kinases from Gram-negative bacteria) [Sandrini 2006]

Protein in Yersinia enterocolitica: Q0H7D6 (the thymidine kinases from Gram-positive bacteria are more closely related to the eukaryotic thymidine kinase 1 enzymes than are thymidine kinases from Gram-negative bacteria) [Sandrini 2006]

Protein in Ferroplasma acidarmanus Fer1: Fer1 [Clausen 2006]

Protein in Halobacterium sp. NRC-1: NRC-1 [Clausen 2006]

Protein in Pyrobaculum aerophilum IM2: studied in [Clausen 2006]

Protein in Herpes simplex virus type-1: studied in [Guskova 2011]

References:
[Kinyanjui 1991] Kinyanjui, P.W.; Pearlman, R.E. Thymidine kinase from Tetrahymena thermophila. Purification and immunological analysis (1991), Eur. J. Biochem., 195, 55-63.
[Kit 1985] Kit, S. Thymidine kinase (1985), Microbiol. Sci., 2, 369-375.
[Kit 1975] Kit, S.; Leung, W.C.; Trkula, D.; Dubbs, D.R. Characterization of nucleoside phosphotransferase and thymidine kinase activities of chick embryo cells and of chick-mouse somatic cell hybrids (1975), Arch. Biochem. Biophys., 169, 66-76.
[Gruidl 1992] Gruidl, M.E.; Hall, R.L.; Moyer, R.W. Mapping and molecular characterization of a functional thymidine kinase from Amsacta moorei entomopoxvirus (1992), Virology, 186, 507-516.
[Insler 1991] Insler, G.D.; Halikias, F.J. Independent characterization of thymidine transport and subsequent metabolism in Hymenolepis diminuta--II. Purification and preliminary analysis of thymidine kinase (1991), Comp. Biochem. Physiol. B, 98, 181-186.
[Chello 1972] Chello, P.L.; Jaffe, J.J. Comparative properties of trypanosomal and mammalian thymidine kinases (1972), Comp. Biochem. Physiol. B, 43, 543-562.
[Pepper 1996] Pepper, S.D.; Stewart, J.P.; Arrand, J.R.; Mackett, M. Murine Gammaherpesvirus-68 encodes homologues of thymidine kinase and glycoprotein H: sequence, expression, and characterization of pyrimidine kinase activity (1996), Virology, 219, 475-479.
[Birringer 2005] Birringer, M.S.; Claus, M.T.; Folkers, G.; Kloer, D.P.; Schulz, G.E.; Scapozza, L. Structure of a type II thymidine kinase with bound dTTP (2005), FEBS Lett., 579, 1376-1382.
[Prichard 2006] Prichard, M.N.; Williams, A.D.; Keith, K.A.; Harden, E.A.; Kern, E.R. Distinct thymidine kinases encoded by cowpox virus and herpes simplex virus contribute significantly to the differential antiviral activity of nucleoside analogs (2006), Antiviral Res., 71, 1-6.
[Sandrini 2006] Sandrini, M.P.; Clausen, A.R.; Munch-Petersen, B.; Piskur, J. Thymidine kinase diversity in bacteria (2006), Nucleosides Nucleotides Nucleic Acids, 25, 1153-1158.
[Clausen 2006] Clausen, A.R.; Matakos, A.; Sandrini, M.P.; Piskur, J. Thymidine kinases in archaea (2006), Nucleosides Nucleotides Nucleic Acids, 25, 1159-1163.
[Solaroli 2006] Solaroli, N.; Johansson, M.; Balzarini, J.; Karlsson, A. Substrate specificity of three viral thymidine kinases (TK): vaccinia virus TK, feline herpesvirus TK, and canine herpesvirus TK (2006), Nucleosides Nucleotides Nucleic Acids, 25, 1189-1192.
[Hussein 2008] Hussein, I.T.; Menashy, R.V.; Field, H.J. Penciclovir is a potent inhibitor of feline herpesvirus-1 with susceptibility determined at the level of virus-encoded thymidine kinase (2008), Antiviral Res., 78, 268-274.
[van Calenbergh 2008] van Calenbergh, S.; van Daele, I.; van Poecke, S.; Froeyen, M.; Lehmann, H.M.; Balzarini, J. From M. tuberculosis thymidine monophosphate kinase (TMPKmt) inhibitors towards mitochondrial thymidine kinase (TK-2) inhibitors (2008), Collect. Symp. Ser., 10, 87-93.
[Azab 2010] Azab, W.; Tsujimura, K.; Kato, K.; Arii, J.; Morimoto, T.; Kawaguchi, Y.; Tohya, Y.; Matsumura, T.; Akashi, H. Characterization of a thymidine kinase-deficient mutant of equine herpesvirus 4 and in vitro susceptibility of the virus to antiviral agents (2010), Antiviral Res., 85, 389-395.
[Mutahir 2013] Mutahir, Z.; Clausen, A.R.; Andersson, K.M.; Wisen, S.M.; Munch-Petersen, B.; Piskur, J. Thymidine kinase 1 regulatory fine-tuning through tetramer formation (2013), FEBS J., 280, 1531-1541.
[Ranjbarian 2012] Ranjbarian, F.; Vodnala, M.; Vodnala, S.M.; Rofougaran, R.; Thelander, L.; Hofer, A. Trypanosoma brucei thymidine kinase is tandem protein consisting of two homologous parts, which together enable efficient substrate binding (2012), J. Biol. Chem., 287, 17628-17636.
[Mutahir 2011] Mutahir, Z.; Larsen, N.B.; Christiansen, L.S.; Andersson, K.M.; Rico, R.; Wisen, S.M.; Clausen, A.R.; Munch-Petersen, B.; Piskur, J. Characterization of oligomeric and kinetic properties of tomato thymidine kinase 1 (2011), Nucleosides Nucleotides Nucleic Acids, 30, 1223-1226.
[Stepanenko 2011] Stepanenko, V.; Esipov, R.; Miroshnikov, A.; Andronova, V.; Galegov, G.; Yasko, M.; Guskova, A.; Skoblov, A.; Skoblov, Y. Cloning, expression, isolation, and properties of thymidine kinase from herpes simplex virus type 1, strain L2 (2011), Russ. J. Bioorg. Chem., 37, 436-440.
[Guskova 2011] Guskova, A.; Skoblov, M.; Andronova, V.; Galegov, G.; Kochetkov, S.; Skoblov, Y. Enzymatic activity of thymidine kinases of a herpes simplex virus strains resistant to acyclovir H-phosphonates (2011), Russ. J. Bioorg. Chem., 37, 560-563.
[Jagarlamudi 2014] Jagarlamudi, K.K.; Westberg, S.; Roennberg, H.; Eriksson, S. Properties of cellular and serum forms of thymidine kinase 1 (TK1) in dogs with acute lymphocytic leukemia (ALL) and canine mammary tumors (CMTs): implications for TK1 as a proliferation biomarker (2014), BMC Vet. Res., 10, 228.
[Lutz 2007] Lutz, S.; Lichter, J.; Liu, L. Exploiting temperature-dependent substrate promiscuity for nucleoside analogue activation by thymidine kinase from Thermotoga maritima (2007), J. Am. Chem. Soc., 129, 8714-8715 .